methylarsonite
Rattus norvegicus, Comparative Toxicogenomics Database, MeSH C501996

Effects on cell and tissue processes:
- methylarsonite inhibits the reaction [Glucose results in increased aerobic respiration], in Insulin-Secreting Cells, Cell Line (PMID 28956099)
- methylarsonite inhibits the reaction [Pyruvic Acid results in increased aerobic respiration], in Insulin-Secreting Cells, Cell Line (PMID 28956099)
- methylarsonite results in increased negative regulation of insulin secretion involved in cellular response to glucose stimulus, in Insulin-Secreting Cells, Cell Line (PMID 28956099)
